ZFY
Organism: Homo sapiens
Identifier: P08048
Protein name: Zinc finger Y-chromosomal protein

Regulation collected from pathway and interaction resources:
1. Binding partners, no direction known: L3MBTL2 [HINT, HuRI, IntAct; PMID 26871637, 32296183]

Intercellular roles and location: intracellular